Organism: Homo sapiens
Source: scConnect, family

Members (9):
1. CTSB, CTSC, CTSF, CTSH, CTSK, CTSL, CTSS, CTSV, CTSZ

Category: C1: Papain